CHD6, CHD7, CHD8, CHD9 subfamily

Organism: Homo sapiens
Source: Reactome R-HSA-9943962

Parent pathway: CHD chromatin remodelers

CHD6, CHD7, CHD8 and CHD9 make up subfamily III, based on their orthology to the founding member in Drosophila, Kismet (Tamkun et al, 1992, Daubresse et al, 1999). Like subfamily I and II proteins, subfamily III proteins have tandem N-terminal chromodomains and a SNF2 ATPase domain, but also have additional C-terminal motifs including a Brahma-Kismet (BRK) domain, a SANT motif, and a DNA-binding region (reviewed in Marfella and Imbalzano, 2007; Alendar and Berns, 2021). The function of the BRK domain, so named because of its identification in the Drosophila Brahma and Kismet proteins, is not elucidated but it may play a role in binding CTCF (Allen et al, 2007; Ishihara et al, 2006). Like other CHD proteins, subfamily III is implicated in regulation of transcription, proliferation and repair of DNA damage (reviewed in Alendar and Berns, 2021). Although CHD6-9 are 50-54% identical, they appear to have distinct biochemical characteristics and to play non-redundant biological roles (Manning and Yusufzai, 2017; reviewed in Mills et al, 2017).
Evidence (PubMed): 17603073, 34725129, 28096241, 28533432, 1346755, 17350655, 10021337, 16949368

Steps, following the curated links (steps without a link are placed after those that make their inputs):

1. AcK-NFE2L2, CHD6 and MAFK bind NQO1 gene
The NQO1 gene encodes an NAD(P)H dehydrogenase quinone 1 enzyme. NQO1 is one of a number of drug metabolism genes upregulated by the NFE2L2:KEAP1 pathway in response to oxidative stress and a chemically diverse group of compounds now known as "phase II inducers" (Rangsamy et al, 2004; Malhotra et al, 2010; reviewed in Baird and Yamamoto, 2000). NFE2L2 binds to the anti-oxidant response element (ARE) as a heterodimer with small MAF proteins like MAFK and upregulates NQO1 expression (Itoh et al, 1997; McMahon et al, 2001; Rangasamy et al, 2004; Malhotra et al, 2010). Binding and transcriptional activation by NFE2L2 at the NQO1 promoter is enhanced by CREBBP or EP300-mediated acetylation of NFE2L2 at 18 sites in the N-terminal Neh1 domain (Sun et al, 2009). NEF2L2 additionally interacts with the ATP-dependent chromatin remodeller CHD6 through the NFE2L2 C-terminal Neh3 domain (Nioi et al, 2005). Whether CHD-mediated ATP hydrolysis contributes to NQO1 gene expression has not been explicitly determined, but RNAi-knockdown of CHD6 expression abrogates basal and induced NQO1 expression in HeLa cells (Nioi et al, 2005).
Inputs: CHD6 + NQO1 gene + MAFK + p-AcK-NFE2L2:CREBBP, EP300
Outputs: NQO1 gene:p-AcK-NFE2L2:CHD6:MAFK
Takes place in: nucleoplasm
Where:
  p-AcK-NFE2L2:CREBBP, EP300 = complex of p-AcK-NFE2L2, CBP/p300
  p-AcK-NFE2L2 = any of p-S,T-18 AcK-NFE2L2, p-S40-18 AcK-NFE2L2
  p-S,T-18 AcK-NFE2L2: with O-phospho-L-serine, O-phospho-L-threonine, N6-acetyl-L-lysine at 438, N6-acetyl-L-lysine at 443, N6-acetyl-L-lysine at 445, N6-acetyl-L-lysine at 462, N6-acetyl-L-lysine at 472, N6-acetyl-L-lysine at 487, N6-acetyl-L-lysine at 506, N6-acetyl-L-lysine at 508, N6-acetyl-L-lysine at 516, N6-acetyl-L-lysine at 518, N6-acetyl-L-lysine at 533, N6-acetyl-L-lysine at 536, N6-acetyl-L-lysine at 538, N6-acetyl-L-lysine at 541, N6-acetyl-L-lysine at 543, N6-acetyl-L-lysine at 548, N6-acetyl-L-lysine at 554, N6-acetyl-L-lysine at 555
  p-S40-18 AcK-NFE2L2: with O-phospho-L-serine at 40, N6-acetyl-L-lysine at 438, N6-acetyl-L-lysine at 443, N6-acetyl-L-lysine at 445, N6-acetyl-L-lysine at 462, N6-acetyl-L-lysine at 472, N6-acetyl-L-lysine at 487, N6-acetyl-L-lysine at 506, N6-acetyl-L-lysine at 508, N6-acetyl-L-lysine at 516, N6-acetyl-L-lysine at 518, N6-acetyl-L-lysine at 533, N6-acetyl-L-lysine at 536, N6-acetyl-L-lysine at 538, N6-acetyl-L-lysine at 541, N6-acetyl-L-lysine at 543, N6-acetyl-L-lysine at 548, N6-acetyl-L-lysine at 554, N6-acetyl-L-lysine at 555
  CBP/p300 = any of CREBBP, EP300
  NQO1 gene:p-AcK-NFE2L2:CHD6:MAFK = complex of CHD6, NQO1 gene, MAFK, p-AcK-NFE2L2:CREBBP, EP300
Evidence (PubMed): 15520857, 16314513, 32284348, 11309284, 9240432, 20460467
Follows, from another pathway: CREBBP, EP300 acetylates NFE2L2 (in Nuclear events mediated by NFE2L2); FBXL17 binds BACH1:MAFK (in Regulation of BACH1 activity)
Followed by: step 2

2. AcK-NFE2L2- dependent NQO1 gene expression
NQO1 (NAD(P)H:Quinone acceptor oxidoreductase type1) catalyzes the two-electron reduction of quinones to hydroquinones (Faig et al, 2000). This reaction bypasses the one electron reduction of these substrates by P450 reductase, which generates reactive oxygen species (ROS) and consequent stress and damage (reviewed in Ross and Siegel, 2021). NQO1 expression is upregulated by NFE2L2, CHD6 and MAFK binding to the antioxidant response element (ARE) in the promoter in response to stimulus by phase II inducers (oxidative and electrophillic stressors) (Itoh et al, 1997; McMahon et al, 2001; Nioi et al, 2005). These inducers activate the NFE2L2-KEAP1 pathway, stabilizing NFE2L2 and allowing it to enter the nucleus to activate expression of target genes (reviewed in Baird and Yamamoto, 2000)
Inputs: NQO1 gene [nucleoplasm]
Outputs: NQO1:FAD dimer [cytosol]
Activated by: NQO1 gene:p-AcK-NFE2L2:CHD6:MAFK [nucleoplasm] (active unit: MAFK, p-NFE2L2)
Where:
  NQO1:FAD dimer = complex of 2 FAD(3-), 2 NQO1
Evidence (PubMed): 33774477, 16314513, 11309284, 32284348, 10706635, 9240432

3. CHD8 and CHD7 bind CTCF
CHD8 and CHD7 bind to the CCCTC-binding factor CTCF through the CHD BRK domains (Allen et al, 2007; Ishihara et al, 2006). The BRK domains of subfamily III CHD members are only present in metazoa and may contribute to aspects of regulation that are not conserved in lower eukaryotes (reviewed in Marfella and Imbalzano, 2007). CTCF binds to many locations in the genome and has roles in transcriptional regulation, insulator function and genomic imprinting (Recillas-Targa et al, 2006; reviewed in Dehingia et al, 2022; Rowley and Corces, 2018; Monteagudo-Sanchez et al, 2024).
Inputs: CTCF + CHD8,(CHD7)
Outputs: CTCF:CHD8,(CHD7)
Takes place in: nucleoplasm
Where:
  CHD8,(CHD7) = any of CHD8, CHD7
  CTCF:CHD8,(CHD7) = complex of CTCF, CHD8,(CHD7)
Evidence (PubMed): 17603073, 30367165, 35993175, 38499830, 16989720, 17350655, 16949368
Followed by: step 4

4. CHD8:CTCF-dependent repression of maternal IGF2 gene expression
The complex of CTCF:CHD8 binds to the differentially methylated region (DMR) upstream of the H19 locus on the maternal chromosome to block the activity of the enhancer downstream of H19 on the upstream IGF2 gene, effectively repressing IGF2 expression from the maternal allele. Repression is dependent on CHD8 as IGF2 expression is restored in CHD8 knockdown cells. On the paternal allele, methylation at the DMR prevents CTCF:CHD8 binding, allowing the enhancer activity to promote IGF2 expression (Ishihara et al, 2006; reviewed in Dehingia et al, 2022; Monteagudo-Sanchez et al, 2024).
Inputs: IGF2 gene [nucleoplasm]
Outputs: IGF2(25-91) [extracellular region]
Inhibitors (-): CHD8:CTCF [nucleoplasm]
Where:
  CHD8:CTCF = complex of CTCF, CHD8
Evidence (PubMed): 35993175, 38499830, 16949368

5. CHD8 binds beta-catenin to negatively regulate WNT-dependent gene expression
CHD8 is an ATP-dependent chromatin remodeling factor that binds directly to beta-catenin to repress transcription of WNT target genes (Thompson et al, 2008; Sakamoto et al, 2000). ChIP studies show that CHD8 is recruited to the promoters of several beta-catenin-responsive targets, and knockdown of CHD8 results in induction of these target genes in vivo (Thompson et al, 2008). An N-terminal fragment of CHD was independently identified as the rat protein Duplin. Duplin was shown to negatively regulate WNT target gene expression by competing with TCF7L2 for beta-catenin binding (Sakamoto et al, 2000; Kobayashi et al, 2002). A corresponding fragment of CHD8 has not been identified in human cells and its significance is not clear.
Inputs: CHD8 + CTNNB1
Outputs: CTNNB1:CHD8
Takes place in: nucleoplasm
Where:
  CTNNB1:CHD8 = complex of CHD8, CTNNB1
Evidence (PubMed): 10921920, 18378692, 10944533
Follows, from another pathway: Beta-catenin translocates to the nucleus (in TCF dependent signaling in response to WNT)
Followed by: step 7, step 6, step 8

6. CHD8:CTNNB1 represses NKD2 expression
NKD2 expression is upregulated in CHD8 knockdown HCT116 cells, consistent for a role of CHD8:CTNNB1 in the negative regulation of this WNT target gene (Thompson et al, 2008; Sakamoto et al, 2000; Kobayashi et al, 2002). Based on similarity to proteins in Drosophila, NKD2 is thought to be a cell autonomous negative regulator of canonical WNT signaling (Yan et al, 2001; Wharton et al, 2001).
Inputs: NKD2 gene [nucleoplasm]
Outputs: NKD2 [cytosol]
Inhibitors (-): CTNNB1:CHD8 [nucleoplasm] (active unit: CHD8)
Evidence (PubMed): 11274398, 10921920, 11356022, 18378692, 11744694

7. CHD8:CTNNB1 represses AXIN2 expression
AXIN2 expression is upregulated in CHD8 knockdown HCT116 cells, consistent for a role of CHD8:CTNNB1 in the negative regulation of this WNT target gene (Thompson et al, 2008; Sakamoto et al, 2000; Kobayashi et al, 2002).
Inputs: AXIN2 gene [nucleoplasm]
Outputs: AXIN2 [cytosol]
Inhibitors (-): CTNNB1:CHD8 [nucleoplasm] (active unit: CHD8)
Evidence (PubMed): 10921920, 18378692, 11744694

8. CHD8:CTNNB1 represses DKK2 expression
DKK2 expression is upregulated in CHD8 knockdown HCT116 cells, consistent for a role of CHD8:CTNNB1 in the negative regulation of this WNT target gene (Thompson et al, 2008; Sakamoto et al, 2000; Kobayashi et al, 2002). DKK2 is a negative regulator of canonical WNT signaling (reviewed in Niehrs, 2006).
Inputs: DKK2 gene [nucleoplasm]
Outputs: DKK2 [extracellular region]
Inhibitors (-): CTNNB1:CHD8 [nucleoplasm] (active unit: CHD8)
Evidence (PubMed): 17143291, 10921920, 18378692, 11744694

9. CHD6 binds influenza polymerase and nucleoprotein
CHD6 interacts with all three components (PB1, PB2 and PA) of the influenza viral polymerase as well as with the nucleoprotein NP to negatively regulate viral replication and transcription in the nucleus (Huarte et al, 2001; Alfonso et al, 2011; Alfonso et al, 2013).
Negative strand viral RNA, -ssRNA, packaged into ribonucleoprotein particles with NP is the template for both the viral-polymerase-dependent mRNA synthesis and positive strand complementary RNA (cRNA) synthesis. cRNA is then itself a template for further rounds of synthesis of mRNA and vRNA (reviewed in Du et al, 2023; Eisfeld et al, 2015).
Various lines of evidence support an association between viral replication and transcription machinery and host chromatin (Bui et al, 2000; Bukrinskaya et al, 1979; Jackson et al, 1982; Lopez-Turiso et al, 1990; reviewed in Eisfeld et al, 2015; Du et al, 2023). Transcription of viral mRNA from the negative strand RNA viral template depends on priming by 10-12 base pair oligonucleotides scavenged from newly synthesized host mRNA molecules in a process that also depends on host splicing machinery (Plotch et al, 1982; Lamb et al, 1982). In vitro, NP is known to associate with host histone tails (Garcia-Robles et al, 2005). In separate studies, CHD6 was shown to co-localize with RNA polymerase II at sites of mRNA synthesis (Lutz et al, 2006). In studies from the Nieto lab, CHD6 was shown to negatively regulate influenza virus transcription and replication, but also to be a target of viral-mediated degradation along with RNA polymerase II (Huarte et al, 2001; Alfonso et al, 2011; Alfonso et al, 2013).
Inputs: NP + CHD6 + Viral Polymerase
Outputs: CHD6:influenza A RNP
Takes place in: nucleoplasm
Where:
  Viral Polymerase = complex of PA, PB2, PB1
  CHD6:influenza A RNP = complex of NP, CHD6, Viral Polymerase
Evidence (PubMed): 21899694, 541671, 2392881, 25417656, 6261960, 6184879, 15661164, 36309307, 23408615, 11507205, 10644350, 17027977, 7063035
Followed by: step 11

10. CHD6 negatively regulates positive strand RNA synthesis
CHD6 negatively modulates the replication of negative strand viral RNA into positive strand complementary RNA (cRNA) (Huarte et al, 2001; Alfonso et al, 2011; Alfonso et al, 2013). The exact mechanism by which CHD6 has this effect is not clear however there are numerous links between the activity of viral polymerases and the host chromatin environment (reviewed in Du et al, 2023; Eisfeld et al, 2015).
Inputs: NTP(4-) + vRNA (Genomic):NP Complex
Outputs: cRNP
Takes place in: nucleoplasm
Catalyst: Viral Polymerase, RNA-directed RNA polymerase activity (EC 2.7.7.48)
Inhibitors (-): CHD6:influenza A RNP (active unit: CHD6)
Where:
  NTP(4-) = nucleoside 5'-triphoshate(4-)
  vRNA (Genomic):NP Complex = complex of vRNA (genomic), 24 NP
  vRNA (genomic) = any of Genomic RNA Segment 1 (Unknown), Genomic RNA Segment 2 (Unknown), Genomic RNA Segment 3 (Unknown), Genomic RNA Segment 4 (Unknown), Genomic RNA Segment 5 (Unknown), Genomic RNA Segment 6 (Unknown), Genomic RNA Segment 7 (Unknown), Genomic RNA Segment 8 (NS)
  cRNP = complex of 24 NP, Influenza cRNA (complete)
Evidence (PubMed): 21899694, 23408615, 11507205, 25417656, 36309307

11. CHD6 negatively regulates influenza transcription
CHD6 negatively modulates the transcription of negative strand viral RNA into mRNA (Huarte et al, 2001; Alfonso et al, 2011; Alfonso et al, 2013). The exact mechanism by which CHD6 has this effect is not clear however there are numerous links between the activity of viral polymerases and the host chromatin environment (reviewed in Du et al, 2023; Eisfeld et al, 2015).
Inputs: NTP(4-) + vRNA (Genomic):NP Complex
Outputs: viral mRNA
Takes place in: nucleoplasm
Catalyst: Viral Polymerase, RNA-directed RNA polymerase activity (EC 2.7.7.48)
Inhibitors (-): CHD6:influenza A RNP (active unit: CHD6)
Where:
  viral mRNA = any of HA mRNA (Unknown), M1 mRNA (Unknown), M2 mRNA (Unknown), NA mRNA (Unknown), NP mRNA (Unknown), NS1 mRNA, NS2 mRNA (Unknown), P1 mRNA (Unknown), PA mRNA (Unknown)
Evidence (PubMed): 21899694, 23408615, 11507205, 25417656, 36309307

12. CHD8 binds WDR5
CHD8 interacts with WDR5 as assessed by co-immunoprecipitation as well as by in vitro GST-pulldown (Thompson et al, 2008). There is conflicting evidence as to whether CHD8 is part of a larger MLL complex or only interacts with a subset of MLL complex members (Dou et al, 2005; Dou et al, 2006: Thompson et al, 2008).
Inputs: CHD8 + WDR5
Outputs: CHD8:WDR5
Takes place in: nucleoplasm
Where:
  CHD8:WDR5 = complex of CHD8, WDR5
Evidence (PubMed): 16878130, 18378692, 15960975

13. CHD7 and CHD8 bind FAM124B
CHD7 and CHD8 have been shown to interact by yeast two hybrid, co-immunoprecipitation and bimolecular fluorescence complementation assay (Batsukh et al, 2010; Batsukh et al, 2012). Both proteins additionally interact with a poorly characterized protein FAM124B (Batsukh et al, 2012). The functional significance of this complex is unknown, but mutations in CHD7 that are associated with CHARGE syndrome destabilize CHD7:CHD8 two hybrid interactions, suggesting a potential role for a multisubunit CHD complex in the disorder (Batsukh et al, 2012).
Inputs: CHD7 + CHD8 + FAM124B
Outputs: CHD7:CHD8:FAM124B
Takes place in: nucleoplasm
Where:
  CHD7:CHD8:FAM124B = complex of CHD7, CHD8, FAM124B
Evidence (PubMed): 20453063, 23285124

14. CHD6-9-dependent ATP hydrolysis
CHD6, CHD7, CHD8 and CHD9 use the energy of ATP hydrolysis to reposition or slide nucleosomes to alter the accessibility of chromatin (Shur et al, 2005; Thompson et al, 2008; Manning and Yusufzai, 2017; reviewed in Alendar and Berns, 2021; Clapier et al, 2017). In vitro biochemical analysis of purified CHD6, CHD7 and CHD8 shows distinct activities for these proteins, with CHD8 binding preferentially to substrates with longer linker DNA than either CHD6 or CHD7 (Manning and Yusufzai, 2017). In the same study (which did not examine CHD9 due to low protein yield), CHD6 exhibited a pattern of nucleosome position disruption that was distinct from the more classical nucleosome sliding shown by CHD7 and CHD8 (Manning and Yusufzai, 2017).
Inputs: chromatin + ATP + H2O
Outputs: ADP + H+ + Pi + chromatin
Takes place in: nucleoplasm
Catalyst: CHD6,CHD7,CHD8,(CHD9), ATP hydrolysis activity (EC 3.6.1.3)
Where:
  chromatin = complex of Nucleosome (Deacetylated), Double Strand DNA
  Nucleosome (Deacetylated) = complex of 2 HIST1H4 (H4C1), 2 Histone H2B, 2 Histone H2A, 2 Histone H3
  Histone H2B = any of HIST1H2BK, HIST3H2BB, HIST1H2BA (H2BC1), HIST1H2BC (H2BC4), HIST1H2BD (H2BC5), HIST1H2BL, HIST1H2BN, HIST1H2BM, HIST1H2BB (H2BC3), HIST1H2BH (H2BC9), HIST1H2BO, HIST2H2BE, HIST1H2BJ, H2BFS (H2BC12L)
  Histone H2A = any of Histone H2A-Bbd (H2AB1), HIST1H2AB (H2AC4), HIST1H2AJ, HIST1H2AD (H2AC7), HIST1H2AC (H2AC6), HIST2H2AA3, HIST2H2AC, H2AFJ (H2AJ), H2AFV (H2AZ2), H2AFX (H2AX)
  Histone H3 = any of HIST1H3A (H3C1), HIST2H3A (H3C15), H3F3A (H3-3A)
  CHD6,CHD7,CHD8,(CHD9) = any of CHD6, CHD7, CHD8, CHD9
Evidence (PubMed): 34725129, 28533432, 28512350, 16095617, 18378692

Genes (45): AXIN2, CHD6, CHD7, CHD8, CHD9, CREBBP, CTCF, CTNNB1, DKK2, EP300, FAM124B, H2AB1, H2AC14, H2AC18, H2AC20, H2AC4, H2AC6, H2AC7, H2AJ, H2AX, H2AZ2, H2BC1, H2BC11, H2BC12, H2BC12L, H2BC13, H2BC14, H2BC15, H2BC17, H2BC21, H2BC26, H2BC3, H2BC4, H2BC5, H2BC9, H3-3A, H3C1, H3C15, H4C1, IGF2, MAFK, NFE2L2, NKD2, NQO1, WDR5
Influenza A virus (A/Puerto Rico/8/1934(H1N1)) genes: NP, PA, PB1, PB2
Influenza A virus genes: NS, Unknown